EIF1
Type: protein
Organism: Homo sapiens
Identifier: P41567
Protein name: Eukaryotic translation initiation factor 1

Targets:
- EIF1 down-regulates the activity of 60S cytosolic large ribosomal subunit (complex) (indirect). PMID 14600024
- EIF1 is a component of 43S_pre_initiation_complex (complex). PMID 35489072
- EIF1 up-regulates the activity of 40S cytosolic small ribosomal subunit (complex) by relocalization. PMID 20921384